BPY2C (Homo sapiens): relations recorded in Comparative Toxicogenomics Database
This database curates links between chemicals and genes. Its gene-to-gene pairs are inferred by rule, often only because both genes are linked to the same chemical, so the cited papers may not show a direct effect.

BPY2C is affected by CGP 52608 [PMID 28238834]; aflatoxin B1 [PMID 27153756].
BPY2C is in a complex with RORA.